NUAK2
Mus musculus, iPTMnet

Note: the organism is that of the substrates

Substrates (phosphorylation sites) (1):
- Lats1 (large tumor suppressor): S463 (UniProt); PMID 17242355
